Organism: Homo sapiens
Assembly: Heterodimer

Components:
CREB3 (Cyclic AMP-responsive element-binding protein 3, UniProt O43889), 1 copy
ATF4 (Cyclic AMP-dependent transcription factor ATF-4, UniProt P18848), 1 copy

Evidence: physical interaction evidence used in manual assertion (ECO:0000353); intact:EBI-26588545
References: PMID 23661758, PMID 28186491, PMID 28566324

Complex: bZIP transcription factor complex, ATF4-CREB3
Complex Portal accession: CPX-6541
Also called: ATF4-CREB3 transcription factor complex

Transcription factor complex which binds to a specific DNA consensus sequence to regulate transcription. The DNA recognition sequence depends on the composition of the bZIP dimer with the complex either binding to the preferred region of one of the partners or to a novel bZIP cognate site. ATF4 acts both as a regulator of normal cellular processes and also coordinates the general retrograde response to stress, acting downstream of the integrated stress response signaling pathways to decrease global translation.

Properties: Dimerization is mediated by the basic leucine-zipper (bZIP) 60-80 amino acid domain, consisting of a highly conserved DNA binding basic region and a more diversified leucine zipper dimerization region. The latter domain adopts an alpha helical structure where leucine, or leucine-like, side chains line up on the same side of the helix and interact with the alpha helix of the leucine zipper of the other family member to enable dimer formation. DNA binding specificity appears to be linked to low-affinity binding sites which guide transcription factors to their cognate target sites.

Gene Ontology: nucleus (GO:0005634); regulation of transcription by RNA polymerase II (GO:0006357); RNA polymerase II transcription regulatory region sequence-specific DNA binding (GO:0000977); DNA-binding transcription factor activity, RNA polymerase II-specific (GO:0000981); RNA polymerase II transcription regulator complex (GO:0090575); integrated stress response signaling (GO:0140467)